E2F8: innate immunity interactions
Curated in InnateDB. Organism: Homo sapiens.

APP physically associates with E2F8 (physical association). protein array, PMID 21832049